satratoxin G
Mus musculus, Comparative Toxicogenomics Database, MeSH C028268

Satratoxin G results in increased expression of mRNA:
- Il1b, Il6, Tnf (PMID 16687389)
- Cxcl2 (PMID 12604170)

Satratoxin G results in increased cleavage of mRNA:
- Rn18s, Rn28s1 (PMID 22491426)

Satratoxin G results in increased expression of protein:
- Cxcl2 (PMID 12604170)

Interactions in context:
- satratoxin G results in increased degradation of and results in decreased expression of HSPA5 protein (PMID 19336499)
- Lipopolysaccharides promotes the reaction [satratoxin G results in increased expression of IL1B mRNA] (PMID 16687389)
- Lipopolysaccharides promotes the reaction [satratoxin G results in increased expression of IL6 mRNA] (PMID 16687389)
- Lipopolysaccharides promotes the reaction [satratoxin G results in increased expression of TNF mRNA] (PMID 16687389)
